EC 4.1.1.12: aspartate 4-decarboxylase (BRENDA) (part 1 of 2)
Reaction: L-aspartate = L-alanine + CO2
Class: Lyases > Carbon-carbon lyases > Carboxy-lyases
Synonyms: ABDC, ADC, Aminomalonic decarboxylase, Asd, aspartate 4-carboxylyase, Aspartate beta-decarboxylase, Aspartate omega-decarboxylase, aspartate-beta-decarboxylase, Aspartic beta-decarboxylase, Aspartic omega-decarboxylase, Cysteine sulfinic desulfinase, Decarboxylase, aspartate 4-, Desulfinase, EC 4.1.1.10, L-Asparate 4-carboxy-lyase, L-aspartate 4-decarboxylase, L-Aspartate beta-decarboxylase, L-Cysteine sulfinate acid desulfinase, PanD
BRENDA pathways: alanine metabolism
KEGG pathways: Alanine, aspartate and glutamate metabolism; Cysteine and methionine metabolism

Protein in Pseudomonas sp.: studied in [Abelian 1991]; asD (Q53IZ1) (strain ATCC 19121) [Wang 2007, Wang 2006]; strain ATCC 19121 [Wang 2008, Chen 2009]
Natural substrates and products in Pseudomonas sp.: L-aspartate -> L-alanine + CO2 [Wang 2007, Wang 2006]
Substrates and products in Pseudomonas sp.: L-Asp -> L-Ala + CO2 [Abelian 1991, Wang 2008, Chen 2009]; Asd is a bifunctional enzyme performing decarboxylation and aminotransferase activities on L-aspartate [Wang 2007]; L-aspartate -> L-alanine + CO2 (the decarboxylation activity is 2477fold higher than the aminotransferase activity of the enzyme, highly preferred substrate) [Wang 2006]; D-aspartate, L-lysine, L-asparagine, L-glutamate, and L-glutamine are poor substrates in beta-elimination and transamination reaction catalyzes by the enzyme, substrate specificity, overview [Wang 2006]
Cofactors in Pseudomonas sp.: pyridoxal 5'-phosphate (dependent on) [Wang 2007, Wang 2006]; pyridoxal 5'-phosphate (dependent on, pyridoxal 5'-phosphate is bound covalently to Lys315 in the active site) [Chen 2009]
Metals and ions in Pseudomonas sp.: no divalent metal ion required for catalysis [Wang 2006]
Activators (+) in Pseudomonas sp.: 2-mercaptoethanol (1 mM, 7% activation) [Wang 2006]; DTT (1 mM, 7% activation) [Wang 2006]; EDTA (10-20 mM, 10% activation) [Wang 2006]
Inhibitors (-) in Pseudomonas sp.: Ca2+ (10 mM, 14% inhibition) [Wang 2006]; Co2+ (10 mM, over 90% inhibition) [Wang 2006]; Cu2+ (10 mM, over 90% inhibition) [Wang 2006]; Fe2+ (10 mM, over 90% inhibition) [Wang 2006]; Hg2+ (10 mM, complete inhibition) [Wang 2006]; Mg2+ (10 mM, 64% inhibition) [Wang 2006]; Mn2+ (10 mM, over 90% inhibition) [Wang 2006]; Ni2+ (10 mM, over 90% inhibition) [Wang 2006]; Zn2+ (10 mM, over 90% inhibition) [Wang 2006]
KM in Pseudomonas sp.: 100 mM for L-Asp [Abelian 1991]; 11.5 mM for L-aspartate (pH 6.8, 37°C, recombinant enzyme) [Wang 2006]
Specific activity in Pseudomonas sp.: 4-decarboxylation activity and aminotransferase activity of mutant enzymes, overview [Wang 2007]; 0.06 µmol/min/mg (recombinant wild-type enzyme, aminotransferase activity) [Wang 2007]; 128.8 µmol/min/mg (recombinant wild-type enzyme, 4-decarboxylation activity) [Wang 2007]; 280 µmol/min/mg (purified recombinant enzyme, pH 5.0, 37°C) [Wang 2006]; 0.02 µmol/min/mg (mutant enzyme P257H, in acetate buffer (pH 5.0) at 40°C) [Wang 2008]; 0.02 µmol/min/mg (mutant enzyme S298R, in acetate buffer (pH 5.0) at 40°C) [Wang 2008]; 0.02 µmol/min/mg (mutant enzyme Y207H, in acetate buffer (pH 5.0) at 40°C) [Wang 2008]; 20.3 µmol/min/mg (wild type enzyme, in acetate buffer (pH 5.0) at 40°C) [Wang 2008]
Localisation in Pseudomonas sp.: intracellular [Abelian 1991]
Variants in Pseudomonas sp.: D360P (site-directed mutagenesis, the mutant shows similar 4-decarboxylation activity but reduced aminotransferase compared to the wild-type enzyme) [Wang 2007]; F204W (site-directed mutagenesis, the mutant shows slightly reduced 4-decarboxylation activity but highly increased aminotransferase compared to the wild-type enzyme) [Wang 2007]; H123Y (site-directed mutagenesis, the mutant shows reduced 4-decarboxylation activity and slightly increased aminotransferase compared to the wild-type enzyme) [Wang 2007]; H337R (site-directed mutagenesis, the mutant shows reduced 4-decarboxylation activity but similar aminotransferase compared to the wild-type enzyme) [Wang 2007]; K347R (site-directed mutagenesis, the mutant shows similar 4-decarboxylation activity but reduced aminotransferase compared to the wild-type enzyme) [Wang 2007]; M178L (site-directed mutagenesis, the mutant shows reduced 4-decarboxylation activity but unaltered aminotransferase compared to the wild-type enzyme) [Wang 2007]; V475L (site-directed mutagenesis, the mutant shows slightly reduced 4-decarboxylation activity but unaltered aminotransferase compared to the wild-type enzyme) [Wang 2007]; P257H (the mutation results in inactivation of the enzyme, but does not affect the overall structure (0.08% of the wild type enzymatic activity)) [Wang 2008]; S298R (the mutation disassembles the dodecameric L-aspartate 4-decarboxylase into inactive dimers (0.1% of the wild type enzymatic activity)) [Wang 2008]; Y207H (the mutation results in inactivation of the enzyme, but does not affect the overall structure (0.08% of the wild type enzymatic activity)) [Wang 2008]
Subunits in Pseudomonas sp.: dimer (2 * 63000, pH 7.0, SDS-PAGE, 2 * 59243, sequence calculation) [Wang 2006]; dodecamer (12 * 63000, pH 7.0, SDS-PAGE, 12 * 59243, sequence calculation) [Wang 2006]; dodecamer (at pH 5.0, X-ray crystallography) [Wang 2008]; homododecamer (x-ray crystallography) [Chen 2009]
Molecular weight in Pseudomonas sp.: 59243 Da (12 * 63000, pH 7.0, SDS-PAGE, 12 * 59243, sequence calculation) [Wang 2006]; 59243 Da (2 * 63000, pH 7.0, SDS-PAGE, 2 * 59243, sequence calculation) [Wang 2006]; 63000 Da (12 * 63000, pH 7.0, SDS-PAGE, 12 * 59243, sequence calculation) [Wang 2006]; 63000 Da (2 * 63000, pH 7.0, SDS-PAGE, 2 * 59243, sequence calculation) [Wang 2006]; 760000 Da (dodedamer, pH 5.0, recombinant enzyme, gel filtration) [Wang 2006]
pH optimum in Pseudomonas sp.: 5.5 [Abelian 1991]; 5 (assay at) [Wang 2007]; 5 [Wang 2006]
Temperature optimum in Pseudomonas sp.: 45-55 °C [Abelian 1991]; 37 °C (assay at) [Wang 2007]; 45 °C [Wang 2006]
Temperature range in Pseudomonas sp.: 40-45 °C (92% of maximal activity at 40°C, maximal activity at 45°C) [Wang 2006]
pH stability in Pseudomonas sp.: 4-8.5 (purified recombinant enzyme, 4°C, 1 day, completely stable) [Wang 2006]
Crystal structure in Pseudomonas sp.: hanging drop vapor diffusion method, using 40% (w/v) PEG400 and 0.1 M lithium sulfate in 0.1 M Tris-HCl buffer (pH 8.4) [Chen 2009]
Cloning in Pseudomonas sp.: gene asd, DNA and amino acid sequence determination and analysis, sequence comparisons [Wang 2007]; gene asd, DNA and amino acid sequence determination and analysis, phylogenetic tree, expression of the C-terminally His6-tagged enzyme in Escherichia coli strain BL21(DE3) [Wang 2006]; expressed in Escherichia coli BL21(DE3)pLysS cells [Wang 2008]; expressed in Escherichia coli BL21(DE3) cells [Chen 2009]
Purification in Pseudomonas sp.: recombinant C-terminally His6-tagged enzyme from Escherichia coli strain BL21(DE3) by nickel affinity chromatography [Wang 2006]; HiTrap chelating column chromatography [Wang 2008]; Ni-NTA column chromatography and HPLC gel filtration [Chen 2009]
Application in Pseudomonas sp.: industry (Asd is a major enzyme used in the industrial production of L-alanine) [Wang 2006]; synthesis (Asd is a major enzyme used in the industrial production of L-alanine) [Wang 2006]
Names used in Pseudomonas sp.: Asd [Wang 2007, Wang 2006, Wang 2008, Chen 2009]; L-aspartate 4-decarboxylase [Wang 2007, Wang 2006, Wang 2008]; L-Aspartate beta-decarboxylase [Chen 2009]

Protein in Pseudomonas dacunhae: studied in [Kakimoto 1969, Tate 1971, Ikeda 1974, Shibatani 1974, Takamatsu 1981, Furui 1983, Phillips 2010]; ATCC 21192 [Takamatsu 1988]; aspD (Q845W8) [Lima 2009]
Substrates and products in Pseudomonas dacunhae: L-Asp -> L-Ala + CO2 [Kakimoto 1969, Tate 1971, Ikeda 1974, Takamatsu 1981, Takamatsu 1988, Lima 2009]; L-Cysteinesulfinate -> L-Ala + SO2 [Tate 1971, Shibatani 1974]; L-Asp -> L-Ala + CO2 (highly specific for L-Asp) [Shibatani 1974]; transamination between Asp and 2-oxoglutarate [Shibatani 1974]; L-aspartic acid -> L-alanine + CO2 [Furui 1983]; erythro-beta-hydroxy-DL-Asp -> ? (the reaction of erythro-beta-hydroxy-DL-Asp with ABDC is at least 16700fold slower than that with L-aspartate) [Phillips 2010]; L-aspartate -> L-alanine + CO2 [Phillips 2010]; succinate -> ? [Phillips 2010]; threo-beta-hydroxy-DL-Asp -> ? (the reaction of threo-beta-hydroxy-DL-Asp with ABDC is at least 1000fold slower than that with L-aspartate) [Phillips 2010]
Cofactors in Pseudomonas dacunhae: pyridoxal 5'-phosphate (contains approximately 16 mol of pyridoxal 5'-phosphate per mol of enzyme) [Kakimoto 1969]; pyridoxal 5'-phosphate (activates) [Tate 1971, Shibatani 1974]; pyridoxal 5'-phosphate [Lima 2009, Phillips 2010]
Activators (+) in Pseudomonas dacunhae: 2-oxoglutarate (activates) [Tate 1971, Ikeda 1974, Shibatani 1974]; DL-erythro-3-hydroxyaspartate [Shibatani 1974]; DL-threo-3-hydroxyaspartate [Shibatani 1974]; oxalacetate (activates) [Shibatani 1974]
Inhibitors (-) in Pseudomonas dacunhae: fumarate [Shibatani 1974]; L-cysteine sulfinate [Shibatani 1974]; malate [Shibatani 1974]; Maleate [Shibatani 1974]; malonate [Shibatani 1974]; succinate [Shibatani 1974]; Tartrate [Shibatani 1974]
KM in Pseudomonas dacunhae: 1 mM for L-Asp (in presence of 2-oxoglutarate or pyridoxal 5'-phosphate) [Shibatani 1974]; 5 mM for L-Asp (in absence of cofactors) [Shibatani 1974]; 4.4 mM for L-Asp (wild type enzyme, in 50 mM potassium phosphate, at pH 7.0 and 37°C) [Lima 2009]; 16.9 mM for L-Asp (mutant enzyme R37A, in 50 mM potassium phosphate, at pH 7.0 and 37°C) [Lima 2009]
kcat in Pseudomonas dacunhae: 0.7 s-1 for L-Asp (mutant enzyme R37A, in 50 mM potassium phosphate, at pH 7.0 and 37°C) [Lima 2009]; 4.3 s-1 for L-Asp (wild type enzyme, in 50 mM potassium phosphate, at pH 7.0 and 37°C) [Lima 2009]
Specific activity in Pseudomonas dacunhae: 0.084 µmol/min/mg [Kakimoto 1969]
Variants in Pseudomonas dacunhae: R37A (the mutant shows reduced activity) [Lima 2009]; S298R (the mutant shows very low activity) [Lima 2009]; R37A (the mutant shows a 5000fold slower kcat value than the wild type enzyme) [Phillips 2010]
Subunits in Pseudomonas dacunhae: enzyme exists in a 16-subunit associated state in dilute solutions [Ikeda 1974]; homododecamer (x-ray crystallography) [Lima 2009]
Molecular weight in Pseudomonas dacunhae: 795000 Da (calculation from sedimentation and diffusion data) [Kakimoto 1969]; 820000 Da (low speed sedimenation without reaching equilibrium) [Kakimoto 1969]
pH optimum in Pseudomonas dacunhae: 2.5 (transamination between Asp and 2-oxoglutarate) [Shibatani 1974]; 4 (cysteine sulfinate desulfinase activity) [Shibatani 1974]; 5.3 (aspartate decarboxylase activity) [Shibatani 1974]; 6.2 [Furui 1983]
pH range in Pseudomonas dacunhae: 3-5 (pH 3: about 35% of maximal activity, pH 5: about 40% of maximal activity, cysteine sulfinate desulfinase activity) [Shibatani 1974]; 4-6 (about 20% of maximal activity at pH 4 and pH 6, aspartate decarboxylase activity) [Shibatani 1974]
Temperature optimum in Pseudomonas dacunhae: 30 °C (cysteine sulfinate desulfinase activity) [Shibatani 1974]; 47 °C (decarboxylation and transamination) [Shibatani 1974]; 37 °C [Furui 1983]
Temperature range in Pseudomonas dacunhae: 20-40 °C (20°C: about 60% of maximal activity, 40°C: about 20% of maximal activity, cysteine sulfinate desulfinase activity) [Shibatani 1974]; 30-50 °C (30°C: about 50% of maximal activity, 50°C: about 65% of maximal activity, aspartate decarboxylase activity) [Shibatani 1974]
Thermal stability in Pseudomonas dacunhae: 37 °C (half life of activity in immobilized cells: 100 days) [Takamatsu 1981]
Stability in Pseudomonas dacunhae: when immobilized cells are treated with 0.4 M glutaraldehyde in presence of 0.4-0.5 M L-Lys, a very stable immobilized preparation is obtained [Takamatsu 1981]
Crystal structure in Pseudomonas dacunhae: microbatch-under-oil method, using 100 mM MgCl2, 100 mM Tris, pH 8.5, 25% (v/v) polyethylene glycol (PEG) 400, and 10% (v/v) glycerol [Lima 2009]
Cloning in Pseudomonas dacunhae: expressed in Escherichia coli BL21(DE3) cells [Lima 2009]
Purification in Pseudomonas dacunhae: ammonium sulfate precipitation and Sepharose CL-6B resin gel filtration [Lima 2009]
Application in Pseudomonas dacunhae: synthesis (L-Ala is produced much more efficiently at a reduced production cost by the recycling biotransformation reaction system using immobilized Pseudomonas dacunhae cells as compared to the conventional batch reaction system) [Takamatsu 1988]; synthesis (production of L-alanine, which is used in infusion solutions and as food additives) [Furui 1983]
Names used in Pseudomonas dacunhae: ABDC [Lima 2009, Phillips 2010]; aspartate 4-carboxylyase [Lima 2009]; aspartate-beta-decarboxylase [Lima 2009]; Aspartate beta-decarboxylase [Phillips 2010]

Protein in Comamonas testosteroni: asD (Q93QX0) [Chen 2000, Chen 2009]
Natural substrates and products in Comamonas testosteroni: L-aspartate -> L-alanine + CO2 [Chen 2000]
Substrates and products in Comamonas testosteroni: L-Asp -> L-Ala + CO2 [Chen 2009]
Cofactors in Comamonas testosteroni: pyridoxal 5'-phosphate (dependent on, pyridoxal 5'-phosphate is bound covalently to Lys315 in the active site) [Chen 2009]
kcat in Comamonas testosteroni: 259 s-1 for L-Asp (mutant enzyme Y134F, at pH 5.0 and 37°C) [Chen 2009]; 270 s-1 for L-Asp (mutant enzyme R37A, at pH 5.0 and 37°C) [Chen 2009]; 273 s-1 for L-Asp (mutant enzyme Y441F, at pH 5.0 and 37°C) [Chen 2009]; 279 s-1 for L-Asp (mutant enzyme K315A, at pH 5.0 and 37°C) [Chen 2009]; 294 s-1 for L-Asp (mutant enzyme Y207F, at pH 5.0 and 37°C) [Chen 2009]; 311 s-1 for L-Asp (mutant enzyme K17A, at pH 5.0 and 37°C) [Chen 2009]; 442 s-1 for L-Asp (wild type enzyme, at pH 5.0 and 37°C) [Chen 2009]
Specific activity in Comamonas testosteroni: 75.45 µmol/min/mg (35°C, pH 6.8) [Chen 2000]; 215 µmol/min/mg (45°C, pH 5.0) [Chen 2000]
Variants in Comamonas testosteroni: E84K/E88K (the mutant retains 13% activity compared to the wild type enzyme) [Chen 2009]; K17A (the mutant shows 131.2% activity compared to the wild type enzyme) [Chen 2009]; K315A (the mutant shows 36.7% activity compared to the wild type enzyme) [Chen 2009]; R37A (the mutant shows 10.4% activity compared to the wild type enzyme) [Chen 2009]; R425A (the mutant retains 2.5% activity compared to the wild type enzyme) [Chen 2009]; R487A (completely inactive mutant) [Chen 2009]; S67A/Y68A/M69A (the mutant retains less than 1% activity compared to the wild type enzyme) [Chen 2009]; S67E/Y68E/M69E (the mutations produce an inactive dimer) [Chen 2009]; S67R/Y68R/M69R (the mutations produce an inactive dimer) [Chen 2009]; Y134F (the mutant shows 40.3% activity compared to the wild type enzyme) [Chen 2009]; Y207F (the mutant shows 10.7% activity compared to the wild type enzyme) [Chen 2009]; Y441F (the mutant shows 40.8% activity compared to the wild type enzyme) [Chen 2009]
Subunits in Comamonas testosteroni: x * 61000, SDS-PAGE [Chen 2000]; x * 59580, deduced from nucleotide sequence [Chen 2000]; homododecamer (x-ray crystallography) [Chen 2009]
Molecular weight in Comamonas testosteroni: 59580 Da (x * 59580, deduced from nucleotide sequence) [Chen 2000]; 61000 Da (x * 61000, SDS-PAGE) [Chen 2000]
pH optimum in Comamonas testosteroni: 5 (recombinant Asd) [Chen 2000]
pH range in Comamonas testosteroni: 4-8 (approx. 25% of maximal activity at pH 8.0) [Chen 2000]
Temperature optimum in Comamonas testosteroni: 45 °C (recombinant Asd) [Chen 2000]
Temperature range in Comamonas testosteroni: 20-55 °C (approx. 25% of maximal activity at 55°C and 20°C) [Chen 2000]
pI in Comamonas testosteroni: 5 (predicted from amino acid sequence) [Chen 2000]
Crystal structure in Comamonas testosteroni: hanging drop vapor diffusion method, using 15% (w/v) PEG4000 and 0.1 M lithium sulfate in 0.1 M Tris-HCl buffer (pH 7.4-8.5) [Chen 2009]
Cloning in Comamonas testosteroni: expression Escherichia coli [Chen 2000]; expressed in Escherichia coli BL21(DE3) cells [Chen 2009]
Purification in Comamonas testosteroni: recombinant Asd [Chen 2000]; Ni-NTA column chromatography and HPLC gel filtration [Chen 2009]
Names used in Comamonas testosteroni: Asd [Chen 2000, Chen 2009]; L-Aspartate beta-decarboxylase [Chen 2009]

Protein in Alcaligenes faecalis: studied in [Palekar 1970, Novogrodsky 1964, Tate 1971, Relyea 1974, Rosenberg 1985]; ATCC 25094 [Chang 1982]
Reaction and mechanism in Alcaligenes faecalis: L-aspartate = L-alanine + CO2 (mechanism) [Rosenberg 1985]; L-aspartate = L-alanine + CO2 (replacement of the beta-carboxyl group of Asp by hydrogen occurs in an inversion mode) [Chang 1982]
Substrates and products in Alcaligenes faecalis: Aminomalonate -> Gly + CO2 [Palekar 1970, Tate 1971]; L-Asp -> L-Ala + CO2 [Palekar 1970, Tate 1971, Relyea 1974, Rosenberg 1985]; L-Asp -> L-Ala + CO2 (highly specific for L-Asp) [Novogrodsky 1964]; also catalyzes transamination between 2-oxoglutarate and L-Asp, L-Ala, L-Met, L-Phe, L-Glu, L-Val, L-Leu, L-Ser or L-glutathione [Novogrodsky 1964]; beta-chloro-L-Ala + H2O -> pyruvate + Cl- + NH4+ [Tate 1971]; erythro-beta-Hydroxyaspartate -> L-Ser + CO2 [Tate 1971]; L-Cysteinesulfinate -> L-Ala + SO2 [Tate 1971]; transamination between L-Asp and pyruvate [Tate 1971]; threo-beta-Hydroxyaspartate -> L-Ser + CO2 [Tate 1971]; L-Asp -> L-Ala + CO2 (replacement of the beta-carboxyl group of Asp by hydrogen occurs in an inversion mode) [Chang 1982]
Cofactors in Alcaligenes faecalis: pyridoxal 5'-phosphate (slightly activates. Km in absence of 2-oxoglutarate: 0.2 mM) [Novogrodsky 1964]; pyridoxal 5'-phosphate [Tate 1971]
Activators (+) in Alcaligenes faecalis: 2-oxoglutarate (activates) [Novogrodsky 1964, Tate 1971]; 2-oxoglutarate (Km: 0.0067 mM) [Novogrodsky 1964]; 2-Oxo-5-carbamidopentanoate (activates) [Tate 1971]; 2-oxo-5-guanidinopentanoate (activates) [Tate 1971]; 2-Oxoisohexanoate (activates) [Tate 1971]; 2-oxoisopentanoate (activates) [Tate 1971]; 2-Oxomalonate (activates) [Tate 1971]; 2-oxophenylacetate (activates) [Tate 1971]; beta-cyano-L-Ala (competitive towards L-Asp) [Tate 1971]; D-2-Oxo-3-methylpentanoate (activates) [Tate 1971]; glyoxylate (activates) [Tate 1971]; L-2-Oxo-3-methylpentanoate (activates) [Tate 1971]; interacts with a number of vitamin B6 5'-phosphate analogues [Tate 1971]; phenylpyruvate (activates) [Tate 1971]; pyruvate (activates) [Tate 1971]
Inhibitors (-) in Alcaligenes faecalis: aminomalonate (decarboxylation is accompanied by a slower reaction in which the enzyne becomes irreversibly inactivated, and in which aminomalonate becomes tightly bound to the enzyme) [Palekar 1970]; beta-chloro-L-Ala (reacts with a specific glutamic acid residue at the active center of the enzyme) [Relyea 1974]
KM in Alcaligenes faecalis: 0.024 mM for erythro-beta-hydroxyaspartate [Tate 1971]; 0.063 mM for beta-chloro-L-Ala [Tate 1971]; 0.089 mM for threo-beta-hydroxyaspartate [Tate 1971]; 0.68 mM for L-Asp [Tate 1971]; 3 mM for aminomalonate [Tate 1971]; 4.8 mM for L-cysteinesulfinate [Tate 1971]

Protein in Rattus norvegicus: studied in [Rathod 1985a, Wong 1985, Rathod 1985b]
Natural substrates and products in Rattus norvegicus: L-Asp -> ? (in coordination with pyruvate carboxylase, aspartate 4-decarboxylase is important in regulating the metabolic fate of oxaloacetate and thus plays a role in determining the efficiency of carbohydrate metabolism) [Rathod 1985a]
Substrates and products in Rattus norvegicus: L-Asp -> L-Ala + CO2 [Rathod 1985a, Wong 1985, Rathod 1985b]; L-Cysteinesulfinate -> L-Ala + SO2 [Rathod 1985b]; no inherent transaminase activity [Rathod 1985b]
Cofactors in Rattus norvegicus: pyridoxal 5'-phosphate (firmly bound cofactor) [Wong 1985]
Activators (+) in Rattus norvegicus: glutamate (stimulates) [Rathod 1985a]; Ser (acticates liver enzyme, competitively inhibits kidney and brain enzyme) [Wong 1985]
Inhibitors (-) in Rattus norvegicus: acetyl-CoA [Rathod 1985a]; Ala (liver enzyme) [Wong 1985]; Aminooxyacetate [Wong 1985]; beta-Ala (liver enzyme) [Wong 1985]; Cys (liver enzyme) [Wong 1985]; Gln (liver enzyme) [Wong 1985]; Glu (liver enzyme) [Wong 1985]; Ser (activates liver enzyme, competitively inhibits kidney and brain enzyme) [Wong 1985]; Val (weak, liver enzyme) [Wong 1985]; hydroxylamine [Rathod 1985b]; potassium borohydride [Rathod 1985b]
KM in Rattus norvegicus: 1.3 mM for L-Asp (brain enzyme) [Wong 1985]; 3.5 mM for L-Asp (liver and kidney enzyme) [Wong 1985]; 0.095 mM for L-Asp [Rathod 1985b]
Source tissue in Rattus norvegicus: liver [Rathod 1985a, Wong 1985, Rathod 1985b]; brain (highest activity in the cortex, lowest activity in the striatum and hippocampus) [Wong 1985]; kidney [Wong 1985, Rathod 1985b]; heart [Rathod 1985b]; pancreas [Rathod 1985b]
pH optimum in Rattus norvegicus: 7.1-7.4 [Wong 1985]; 7.4 [Wong 1985]; 7 [Rathod 1985b]
pH range in Rattus norvegicus: 5.7-8.1 (about 60% of maximal activity at pH 5.7 and pH 8.1) [Wong 1985]
pH stability in Rattus norvegicus: 6 (irreversible inactivation below) [Rathod 1985b]; 10 (stable up to) [Rathod 1985b]

Protein in Achromobacter sp.: studied in [Wilson 1963, Tate 1971]
Substrates and products in Achromobacter sp.: L-Asp -> L-Ala + CO2 [Wilson 1963, Tate 1971]
Cofactors in Achromobacter sp.: pyridoxal 5'-phosphate (bound to the enzyme probably in a reduced form) [Wilson 1963]; pyridoxal 5'-phosphate [Tate 1971]
Activators (+) in Achromobacter sp.: 2-oxoglutarate (activates) [Wilson 1963, Tate 1971]; acetaldehyde (activates) [Wilson 1963]; Glyoxal (activates) [Wilson 1963]; glyoxylate (activates) [Wilson 1963, Tate 1971]; oxalacetate (activates) [Wilson 1963]; pyruvate (activates) [Wilson 1963, Tate 1971]
Inhibitors (-) in Achromobacter sp.: beta-Ala (weak) [Wilson 1963]; DL-beta-Methylaspartate [Wilson 1963]; DL-erythro-beta-hydroxyaspartate [Wilson 1963]; DL-threo-beta-hydroxyaspartate [Wilson 1963]; L-Ala [Wilson 1963]; Maleate [Wilson 1963]; phosphate (strong inhibition by phosphate buffers above pH 5.0) [Wilson 1963]; succinate [Wilson 1963]; Tartrate (weak) [Wilson 1963]
KM in Achromobacter sp.: 0.08 mM for L-Asp [Wilson 1963]
pH optimum in Achromobacter sp.: 3.5-6 [Wilson 1963]
pH stability in Achromobacter sp.: 5 (rapid loss of activity) [Wilson 1963]; 7 (4°C, stable in concentrated solution) [Wilson 1963]
Stability in Achromobacter sp.: rapid loss of activity in dilute solution [Wilson 1963]
Storage in Achromobacter sp.: 4°C, pH 7, stable in concentrated solution [Wilson 1963]

Protein in Cunninghamella elegans: studied in [El-Rahmany 1994]
Substrates and products in Cunninghamella elegans: L-Asp -> L-Ala + CO2 (highly specific for L-Asp) [El-Rahmany 1994]
Cofactors in Cunninghamella elegans: pyridoxal 5'-phosphate (activates) [El-Rahmany 1994]
Metals and ions in Cunninghamella elegans: Co2+ (stimulates) [El-Rahmany 1994]; Fe2+ (stimulates) [El-Rahmany 1994]; Mn2+ (stimulates) [El-Rahmany 1994]; Ni2+ (stimulates) [El-Rahmany 1994]
Activators (+) in Cunninghamella elegans: 2-oxoglutarate (activates) [El-Rahmany 1994]; oxalacetate [El-Rahmany 1994]; pyruvate (activates) [El-Rahmany 1994]
Inhibitors (-) in Cunninghamella elegans: Cu2+ [El-Rahmany 1994]; EDTA [El-Rahmany 1994]; iodoacetate [El-Rahmany 1994]; Zn2+ [El-Rahmany 1994]
KM in Cunninghamella elegans: 25 mM for L-Asp [El-Rahmany 1994]
pH optimum in Cunninghamella elegans: 5.5 [El-Rahmany 1994]
pH range in Cunninghamella elegans: 4-8 (pH 4.0: about 65% of maximal activity, pH 8.0: about 40% of maximal activity) [El-Rahmany 1994]
Temperature optimum in Cunninghamella elegans: 40 °C [El-Rahmany 1994]
Temperature range in Cunninghamella elegans: 30-50 °C (30°C: about 65% of maximal activity, 50°C: about 50% of maximal activity) [El-Rahmany 1994]
Thermal stability in Cunninghamella elegans: 50 °C (30% loss of activity after 15 min, 75% loss of activity after 40 min) [El-Rahmany 1994]
Storage in Cunninghamella elegans: -15°C, 0.05 M acetate buffer, pH 5.2, 52% loss of activity after 6 days, complete loss of activity after 16 days [El-Rahmany 1994]; 4°C, 0.05 M acetate buffer, pH 5.2, rapid loss of activity [El-Rahmany 1994]

Protein in Penicillium citrinum: studied in [El-Rahmany 1994]
Substrates and products in Penicillium citrinum: L-Asp -> L-Ala + CO2 (highly specific for L-Asp) [El-Rahmany 1994]
Cofactors in Penicillium citrinum: pyridoxal 5'-phosphate (activates) [El-Rahmany 1994]
Metals and ions in Penicillium citrinum: Co2+ (stimulates) [El-Rahmany 1994]; Fe2+ (stimulates) [El-Rahmany 1994]; Mn2+ (stimulates) [El-Rahmany 1994]; Ni2+ (stimulates) [El-Rahmany 1994]
Activators (+) in Penicillium citrinum: 2-oxoglutarate (activates) [El-Rahmany 1994]; oxalacetate [El-Rahmany 1994]; pyruvate (activates) [El-Rahmany 1994]
Inhibitors (-) in Penicillium citrinum: Cu2+ [El-Rahmany 1994]; EDTA [El-Rahmany 1994]; iodoacetate [El-Rahmany 1994]; Zn2+ [El-Rahmany 1994]
KM in Penicillium citrinum: 27 mM for L-Asp [El-Rahmany 1994]
pH optimum in Penicillium citrinum: 5.5 [El-Rahmany 1994]
pH range in Penicillium citrinum: 4-8 (pH 4.0: about 60% of maximal activity, pH 8.0: about 35% of maximal activity) [El-Rahmany 1994]
Temperature optimum in Penicillium citrinum: 40 °C [El-Rahmany 1994]
Temperature range in Penicillium citrinum: 30-50 °C (30°C: about 60% of maximal activity, 50°C: about 35% of maximal activity) [El-Rahmany 1994]
Thermal stability in Penicillium citrinum: 50 °C (37% loss of activity after 15 min, 85% loss of activity after 40 min) [El-Rahmany 1994]
Storage in Penicillium citrinum: -15°C, 0.05 M acetate buffer, pH 5.2, 59% loss of activity after 6 days, complete loss of activity after 12 days [El-Rahmany 1994]; 4°C, 0.05 M acetate buffer, pH 5.2, rapid loss of activity [El-Rahmany 1994]

Protein in Aedes aegypti: studied in [Richardson 2009]
Substrates and products in Aedes aegypti: L-aspartate -> beta-alanine + CO2 (more than 95% of the substrate is converted to beta-alanine during a 20 min incubation period) [Richardson 2009]; no activity with L-glutamate [Richardson 2009]
Cofactors in Aedes aegypti: pyridoxal 5'-phosphate [Richardson 2009]
KM in Aedes aegypti: 1.8 mM for L-aspartate (in 0.2 M phosphate buffer (pH 7.0) containing 0.1 mM pyridoxal 5'-phosphate, at 25°C) [Richardson 2009]
Source tissue in Aedes aegypti: larva [Richardson 2009]; pupa [Richardson 2009]
Subunits in Aedes aegypti: dimer [Richardson 2009]
Molecular weight in Aedes aegypti: 110000 Da (gel filtration) [Richardson 2009]
Cloning in Aedes aegypti: expressed in Escherichia coli [Richardson 2009]
Purification in Aedes aegypti: chitin bead column chromatography, Mono-Q column chromatography, hydroxylapatite column chromatography, and gel filtration [Richardson 2009]
Names used in Aedes aegypti: ADC [Richardson 2009]

References:
[Wilson 1963] Wilson, E.M.; Kornberg, H.L. Properties of crystalline L-aspartate 4-carboxy-lyase from Achromobacter sp. (1963), Biochem. J., 88, 578-587.
[Palekar 1970] Palekar, A.G.; Tate, S.S.; Meister, A. Inhibition of aspartate beta-decarboxylase by aminomalonate. Stereospecific decarboxylation of aminomalonate to glycine (1970), Biochemistry, 9, 2310-2315.
[Novogrodsky 1964] Novogrodsky, A.; Meister, A. Control of aspartate beta-decarboxylase activity by transamination (1964), J. Biol. Chem., 239, 879-888.
[Kakimoto 1969] Kakimoto, T.; Kato, J.; Shibatani, T.; Nishimura, N.; Chibata, I. Crystalline L-aspartate beta-decarboxylase of Pseudomonas dacunhae (1969), J. Biol. Chem., 244, 353-358.
[Tate 1971] Tate, S.S.; Meister, A. L-Aspartate-beta-decarboxylase. Structure, catalytic activities, and allosteric regulation (1971), Adv. Enzymol. Relat. Areas Mol. Biol., 35, 503-543.
[Relyea 1974] Relyea, N.M.; Tate, S.S.; Meister, A. Affinity labeling of the active center of L-aspartate-beta-decarboxylase with beta-chloro-L-alanine (1974), J. Biol. Chem., 249, 1519-1524.
[Ikeda 1974] Ikeda, S.; Fukui, S. Studies of the activity of subunits of aspartate 4-decarboxylase immobilized on Sepharose (1974), Eur. J. Biochem., 46, 553-558.
[Shibatani 1974] Shibatani, T.; Kakimoto, T.; Kato, J.; Nishimura, N.; Chibata, I. Properties of crystalline L-aspartate beta-decarboxylase of Pseudomonas dacunhae (1974), J. Ferment. Technol., 52, 886-898.
[Takamatsu 1981] Takamatsu, S.; Yamamoto, K.; Tosa, T.; Chibata, I. Stabilization of L-aspartate beta-decarboxylase activity of Pseudomonas dacunhae immobilized with carrageenan (1981), J. Ferment. Technol., 59, 489-493.
[Rathod 1985a] Rathod, P.K.; Fellman, J.H. Regulation of mammalian aspartate-4-decarboxylase: its possible role in oxaloacetate and energy metabolism (1985), Arch. Biochem. Biophys., 238, 447-451.
[Wong 1985] Wong, P.T.H. Rat brain aspartate beta-decarboxylase. A comparative study with the liver enzyme (1985), Neurochem. Int., 7, 351-355.
[Rathod 1985b] Rathod, P.K.; Fellman, J.H. Identification of mammalian aspartate-4-decarboxylase (1985), Arch. Biochem. Biophys., 238, 435-446.
[Takamatsu 1988] Takamatsu, S.; Ryu, D.D.Y Recirculating bioreactor-separator system for simultaneous biotransformation and recovery of product: immobilized L-aspartate beta-decarboxylase reactor system (1988), Biotechnol. Bioeng., 32, 184-191.
[Abelian 1991] Abelian, V.A.; Bagdasarian, S.N.; Afrikian, E.G. Intracellular L-aspartate-beta-decarboxylase of Pseudomonas sp. and Alcaligenes sp. and its immobilization (1991), Biokhimiya, 56, 1288-1295.
[El-Rahmany 1994] El-Rahmany, T.A. Comparison of L-aspartate 4-carboxy-lyases of Cunninghammela elegans and Penicillium citrinum (1994), Microbiol. Res., 149, 253-157.
[Rosenberg 1985] Rosenberg, R.M.; O'Leary, M.H. Aspartate beta-decarboxylase from Alcaligenes: carbon-13 kinetic isotope effect and deuterium exchange experiments (1985), Biochemistry, 24, 1598-1603.
[Chang 1982] Chang, C.C.; Laghai, A.; O'Leary, M.H.; Floss, H.G. Some stereochemical features of aspartate beta-decarboxylase (1982), J. Biol. Chem., 257, 3564-3569.
[Chen 2000] Chen, C.C.; Chou, T.L.; Lee, C.Y. Cloning, expression and characterization of L-aspartate beta-decarboxylase gene from Alcaligenes faecalis CCRC 11585 (2000), J. Ind. Microbiol. Biotechnol., 25, 132-140.
[Furui 1983] Furui, M.; Yamashita, K. Pressurized reaction method for continuous production of L-alanine by immobilized Pseudomonas dacunhae cells (1983), J. Ferment. Technol., 61, 587-591.
[Wang 2007] Wang, N.C.; Lee, C.Y. Enhanced transaminase activity of a bifunctional L-aspartate 4-decarboxylase (2007), Biochem. Biophys. Res. Commun., 356, 368-373.
[Wang 2006] Wang, N.C.; Lee, C.Y. Molecular cloning of the aspartate 4-decarboxylase gene from Pseudomonas sp. ATCC 19121 and characterization of the bifunctional recombinant enzyme (2006), Appl. Microbiol. Biotechnol., 73, 339-348.
[Wang 2008] Wang, N.C.; Ko, T.P.; Lee, C.Y. Inactive S298R disassembles the dodecameric L-aspartate 4-decarboxylase into dimers (2008), Biochem. Biophys. Res. Commun., 374, 134-137.
[Lima 2009] Lima, S.; Sundararaju, B.; Huang, C.; Khristoforov, R.; Momany, C.; Phillips, R.S. The crystal structure of the Pseudomonas dacunhae aspartate-beta-decarboxylase dodecamer reveals an unknown oligomeric assembly for a pyridoxal-5-phosphate-dependent enzyme (2009), J. Mol. Biol., 388, 98-108.
[Richardson 2009] Richardson, G.; Ding, H.; Rocheleau, T.; Mayhew, G.; Reddy, E.; Han, Q.; Christensen, B.M.; Li, J. An examination of aspartate decarboxylase and glutamate decarboxylase activity in mosquitoes (2009), Mol. Biol. Rep., 37, 3199-3205.
[Chen 2009] Chen, H.J.; Ko, T.P.; Lee, C.Y.; Wang, N.C.; Wang, A.H. Structure, assembly, and mechanism of a PLP-dependent dodecameric L-aspartate beta-decarboxylase (2009), Structure, 17, 517-529.
[Phillips 2010] Phillips, R.S.; Lima, S.; Khristoforov, R.; Sudararaju, B. Insights into the mechanism of Pseudomonas dacunhae aspartate beta-decarboxylase from rapid-scanning stopped-flow kinetics (2010), Biochemistry, 49, 5066-5073.